Thermodynamics of the reactions of phosphomannomutase (EC 5.4.2.8), NIST TECRDB

D-mannose 1-phosphate(aq) = D-mannose 6-phosphate(aq)
  Xiang-ju Gu; Xue-qin S.; Yu-xiang J.; Acta Botanica Sinica; 34 278 (1992). Method: spectrophotometry. Buffer: Tris (0.1 mol dm-3) + HCl.
  - K' 16.2, T 303.15 K, pH 7.5, rating C
D-mannose 1-phosphate(aq) = D-mannose 6-phosphate(aq)
  Murata T.; Plant Cell Physiol.; 17 1099 (1976). Method: enzymatic assay and spectrophotometry. Buffer: Tris acetate (0.02 mol dm-3).
  - K' 8.5, T 303.15 K, pH 7, rating B
D-mannose 1-phosphate(aq) = D-mannose 6-phosphate(aq)
  Oesterhelt C.; Schnarrenberger C.; Gross W.; Plant Sci.; 121 19 (1996). Method: enzymatic assay and spectrophotometry. Buffer: Tris (0.050 mol dm-3) + HCl.
  - K' 1, T 298.15 K, pH 7, rating B
-D-glucose 1-phosphate(aq) =-D-glucose 6-phosphate(aq)
  Oesterhelt C.; Schnarrenberger C.; Gross W.; Plant Sci.; 121 19 (1996). Method: enzymatic assay and spectrophotometry. Buffer: Tris (0.050 mol dm-3) + HCl.
  - K' 1.4, T 298.15 K, pH 7, rating B